# Topotecan Drug Metabolism Action Pathway (PW145127)

Organism: Homo sapiens
Category: Drug Action

## Compounds and other labels in the diagram
Topotecan